ginsenoside Rg3
organism not stated, Comparative Toxicogenomics Database, MeSH C097367

Interactions in context:
- ginsenoside Rg3 inhibits the reaction [6-chloro-2,3,4,9-tetrahydro-1H-carbazole-1-carboxamide results in decreased activity of SIRT1 protein] (PMID 30144466)
